Pathway: selenocysteinyl-tRNA(Sec) biosynthesis
Organism: Ureaplasma parvum serovar 3 (strain ATCC 27815 / 27 / NCTC 11736)

Class: Aminoacyl-tRNA biosynthesis

Sub-pathway: L-seryl-tRNA(Sec) from L-serine and tRNA(Sec)
Step 1 of 1: Serine--tRNA ligase, gene serS (UPA3_0109), UniProt B1AI95, EC 6.1.1.11
  tRNA(Ser) + L-serine + ATP = L-seryl-tRNA(Ser) + AMP + diphosphate + H(+) [RHEA:12292]
  tRNA(Sec) + L-serine + ATP = L-seryl-tRNA(Sec) + AMP + diphosphate + H(+) [RHEA:42580]
  Location: Cytoplasm
  Evidence for the pathway: by sequence model
